A KEGG ortholog group

## Functional classification
* KEGG Orthology (KO) > Brite Hierarchies > Protein families: metabolism > Protein kinases
* KEGG Orthology (KO) > Brite Hierarchies > Protein families: signaling and cellular processes > Two-component system
* Enzymes > 2. Transferases > 2.7  Transferring phosphorus-containing groups > 2.7.13  Protein-histidine kinases > 2.7.13.3  histidine kinase
* Protein kinases > Histidine kinases > CitB family [OT]
* Two-component system > CitB family > Unclassified

This ortholog is two-component system, CitB family, sensor kinase.
KEGG ortholog K02476
EC: 2.7.13.3

## Cross-references
* COG: COG3290
* GO: 0000155
